Causal activity model. Organism: Mus musculus.

1. activity of Ccdc154 [mutant phenotype: PMID 33614666]
   occurs in: otic capsule [PMID 33614666]
   is causally upstream of or within bone remodeling [mutant phenotype: PMID 33614666]

2. activity of Ccdc154 [mutant phenotype: PMID 33614666]
   is causally upstream of or within sensory perception of sound [mutant phenotype: PMID 33614666]

Gene products: Ccdc154

Model: Ccdc154 mouse PMID:33614666